Text mining of the figure suggests these Homo sapiens genes: TP53, CTNNB1, ARID2, ATM, TERT, ARID1A, AXIN1, APC, CCND1, FGF19, CDKN2A, RB1, TSC2, TSC1, KEAP1, KRAS, PTEN, MYC, PIK3CA, NRAS

Caption: Genomic landscape according to gross types. (A) Frequency of genomic alterations of 20 key genes in patients with advanced HCC, including non-synonymous mutations and copy number variations, ranked by their prevalence. (B) Pathway-level representation of genomic alterations across different gross types. The diagram illustrates the proportion of samples harboring alterations in key oncogenic pathways: p53–RB, RTK–RAS–PI3K, telomerase, WNT, and chromatin modifiers. Each gene is annotated with four percentages corresponding to the frequency of activation (red) or inactivation (blue) across the gross types of advanced HCC. HCC, hepatocellular carcinoma
Paper: Integrative multi-omics profiling identifies infiltrative hepatocellular carcinoma as an immunotherapy-resistant subtype with distinct molecular features. Won Suk Lee, et al. Clin Mol Hepatol. 2026 Jan;32(1). PMC12835808, F3
Pathway figure: Genomic landscape according to gross types
